MNXR203247: 18-hydroxynorfluorocurarine reductase

Reaction: norfluorocurarine + H(+) + NADPH = (19E)-cur-19-en-17-al + NADP(+)
Mass and charge balanced.
Compounds:
- norfluorocurarine (MNXM1132731; chebi:231650), C19H21N2O, charge 1, SMILES C/C=C1/C[NH+]2CC[C@]34C5=CC=CC=C5NC3=C(C=O)[C@H]1C[C@H]24
- H(+) (MNXM1; mnx:PROTON), H, charge 1, SMILES [H+]
- NADPH (MNXM738702; chebi:57783), C21H26N7O17P3, charge -4, SMILES NC(=O)C1=CN([C@@H]2O[C@H](COP(=O)([O-])OP(=O)([O-])OC[C@H]3O[C@@H](N4C=NC5=C4N=CN=C5N)[C@H](OP(=O)([O-])[O-])[C@@H]3O)[C@@H](O)[C@H]2O)C=CC1
- (19E)-cur-19-en-17-al (MNXM1411771; chebi:231653), C19H23N2O, charge 1, SMILES C/C=C1/C[NH+]2CC[C@]34C5=CC=CC=C5N[C@H]3[C@H](C=O)[C@H]1C[C@H]24
- NADP(+) (MNXM5; chebi:58349), C21H25N7O17P3, charge -3, SMILES NC(=O)C1=CC=C[N+]([C@@H]2O[C@H](COP(=O)([O-])OP(=O)([O-])OC[C@H]3O[C@@H](N4C=NC5=C4N=CN=C5N)[C@H](OP(=O)([O-])[O-])[C@@H]3O)[C@@H](O)[C@H]2O)=C1
EC numbers: 1.5.1.57 (18-hydroxynorfluorocurarine reductase)

The same reaction in each source database:
- Rhea 80903: (19E)-cur-19-en-17-al + NADP(+) = norfluorocurarine + NADPH + H(+)
